iIS312_Amastigote: *Glycine, serine and threonine metabolism
Organism: Trypanosoma cruzi Dm28c
6 reactions and 6 genes.

1. Homoserine kinase, EC 2.7.1.39
   ATP C10H12N5O13P3 + L-Homoserine => ADP C10H12N5O10P2 + H+ + O-Phospho-L-homoserine  (cytosol)
   Genes: TCDM_02119

2. Threonine synthase, EC 4.2.3.1
   H2O + O-Phospho-L-homoserine => Phosphate + L-Threonine  (cytosol)
   Genes: TCDM_05925

3. Threonyl-tRNA synthetase, EC 6.1.1.3
   ATP C10H12N5O13P3 + L-Threonine + TRNA(Thr) => AMP C10H12N5O7P + Diphosphate + L-Threonyl-tRNA(Thr)  (cytosol)
   Genes: TCDM_08438

4. Seryl-tRNA synthetase, EC 6.1.1.11
   ATP C10H12N5O13P3 + L-Serine + TRNA(Ser) => AMP C10H12N5O7P + Diphosphate + L-Seryl-tRNA(Ser)  (cytosol)
   Genes: TCDM_00585

5. Glycine-cleavage complex, EC 1.4.4.2
   Glycine + H+ + Lipoylprotein => S Aminomethyldihydrolipoylprotein + CO2  (cytosol)
   Genes: TCDM_10005

6. Glycyl-tRNA synthetase, EC 6.1.1.14
   ATP C10H12N5O13P3 + Glycine + TRNA(Gly) => AMP C10H12N5O7P + Glycyl-tRNA(Gly) + Diphosphate  (cytosol)
   Genes: TCDM_07596 Closed in the default model.